MNXR119379: germacreene A acid 8beta-hydroxylase

Reaction: 8beta-hydroxygermacra-1(10),4,11(13)-trien-12-oate (MNXM147885) + an oxidized flavin (MNXM729100) + H2O (WATER) = germacra-1(10),4,11(13)-trien-12-oate (MNXM1830) + a reduced flavin (MNXM728238) + O2 (MNXM735438)
Not balanced or not checked.
Compounds:
- 8beta-hydroxygermacra-1(10),4,11(13)-trien-12-oate (MNXM147885; chebi:142464), C15H21O3, charge -1, SMILES C=C(C(=O)[O-])[C@H]1C/C=C(\C)CC/C=C(\C)C[C@H]1O
- an oxidized flavin (MNXM729100; chebi:60531), C12H8N4O2*, charge -1, SMILES [*]N1C2=CC(C)=C(C)C=C2N=C2C(=O)[N-]C(=O)N=C21
- H2O (WATER; mnx:WATER), H2O, charge 0, SMILES [H]O[H]
- germacra-1(10),4,11(13)-trien-12-oate (MNXM1830; chebi:61301), C15H21O2, charge -1, SMILES C=C(C(=O)[O-])[C@H]1C/C=C(\C)CC/C=C(\C)CC1
- a reduced flavin (MNXM728238; chebi:62787), C12H11N4O2*, charge 0, SMILES [*]N1C2=CC(C)=C(C)C=C2NC2=C1NC(=O)NC2=O
- O2 (MNXM735438; chebi:15379), O2, charge 0, SMILES O=O
EC numbers: 1.14.14.168 (germacreene A acid 8beta-hydroxylase)

The same reaction in each source database:
- MetaCyc RXN-15460: germacra-1(10),4,11(13)-trien-12-oate + a reduced [NADPH-hemoprotein reductase] + dioxygen => 8beta-hydroxy-germacra-1(10),4,11(13)-trien-12-oate + an oxidized [NADPH-hemoprotein reductase] + H2O
